Organism: Kocuria rhizophila (strain ATCC 9341 / DSM 348 / NBRC 103217 / DC2201)

Sub-pathway: L-valine from pyruvate
Step 2 of 4: Ketol-acid reductoisomerase (NADP(+)), gene ilvC (KRH_10230), UniProt B2GFJ7, EC 1.1.1.86
  (2R)-2,3-dihydroxy-3-methylbutanoate + NADP(+) = (2S)-2-acetolactate + NADPH + H(+) [RHEA:22068]
  (2R,3R)-2,3-dihydroxy-3-methylpentanoate + NADP(+) = (S)-2-ethyl-2-hydroxy-3-oxobutanoate + NADPH + H(+) [RHEA:13493]
  Cofactors: Mg(2+)
  Function: Involved in the biosynthesis of branched-chain amino acids (BCAA). Catalyzes an alkyl-migration followed by a ketol-acid reduction of (S)-2-acetolactate (S2AL) to yield (R)-2,3-dihydroxy-isovalerate. In the isomerase reaction, S2AL is rearranged via a Mg-dependent methyl migration to produce 3-hydroxy-3-methyl-2-ketobutyrate (HMKB). In the reductase reaction, this 2-ketoacid undergoes a metal-dependent reduction by NADPH to yield (R)-2,3-dihydroxy-isovalerate.
  Evidence for the pathway: by sequence model
Step 3 of 4: Dihydroxy-acid dehydratase, gene ilvD (KRH_02560), UniProt B2GLR9, EC 4.2.1.9
  (2R)-2,3-dihydroxy-3-methylbutanoate => 3-methyl-2-oxobutanoate + H2O [RHEA:24809]
  (2R,3R)-2,3-dihydroxy-3-methylpentanoate => (S)-3-methyl-2-oxopentanoate + H2O [RHEA:27694]
  Cofactors: [2Fe-2S] cluster, Mg(2+)
  Function: Functions in the biosynthesis of branched-chain amino acids. Catalyzes the dehydration of (2R,3R)-2,3-dihydroxy-3-methylpentanoate (2,3-dihydroxy-3-methylvalerate) into 2-oxo-3-methylpentanoate (2-oxo-3-methylvalerate) and of (2R)-2,3-dihydroxy-3-methylbutanoate (2,3-dihydroxyisovalerate) into 2-oxo-3-methylbutanoate (2-oxoisovalerate), the penultimate precursor to L-isoleucine and L-valine, respectively.
  Evidence for the pathway: by sequence model

Pathway: L-valine biosynthesis (amino-acid biosynthesis) in Kocuria rhizophila (strain ATCC 9341 / DSM 348 / NBRC 103217 / DC2201).
